ETS2: pathway-derived functional interactions
Reactome functional interaction network. Organism: Homo sapiens.

ETS2 acts on [expression control, same complex, shared input] FOS.
ETS2 acts on [expression control, same complex] ETS1.
ETS2 acts on [expression control] ANGPT2, ANPEP, BRCA1, CD163, CD34, CD4, CDK1, CGA, CHGA, CHRNE, CSF2, EGR1, FGF1, FLT1, FOSL1, GATA1, GBA1, HBEGF, HPSE, IL12B, IL2, IL5, JUNB, KRT18, LIF, MMP3, MMP9, MSR1, MYBL1, MYC, NAE1, NOL3, PLAU, PSEN1, PTHLH, SGPP1, SURF2, TERT, TGFBR2, THBD, TWF2, VWF.
ETS2 acts on and is acted on by [expression control, same complex, shared input] JUN.
ETS2 acts on and is inhibited (-) by [activation, inhibition, same reaction] MYB.
ETS2 is acted on by [catalysis, same reaction] MAPK3.
ETS2 is acted on by [catalysis] MAPK1.
ETS2 is acted on by [expression control] ETV4, STAT3, TP53, ZNF263.
ETS2 is functionally linked, without direction, to [same complex, same reaction, shared input] ID1.
ETS2 is functionally linked, without direction, to [same complex, shared input] CEBPA, SP1.
ETS2 is functionally linked, without direction, to [same reaction] HRAS, SPI1.
ETS2 is inhibited by (-) [inhibition] HOXA7.